Reaction: Phytoene <-> Hydrogen + Phytofluene (SABIO-RK)

Rhodobacter capsulatus: phytoene desaturase (neurosporene-forming) (EC 1.3.99.28), crtI (P17054). Source: Purification in an active state and properties of the 3-step phytoene desaturase from Rhodobacter capsulatus overexpressed in Escherichia coli (PMID 8830054).
  Phytoene => Phytofluene + Hydrogen; cofactor FAD; rate law Michaelis-Menten; recombinant; pH 8, 30 °C; concentration(FAD) 0.0005 M, concentration(unknown compound) 0.53 mg/ml, Vmax 4.694e-11 mol s^-1 g^-1, Km(Phytoene) 3.33e-05 M
  Phytoene => Phytofluene + Hydrogen; cofactor FAD; rate law Michaelis-Menten; recombinant; pH 8, 30 °C; Vmax 1.944e-12 mol s^-1 g^-1, concentration(unknown compound) 0.53 mg/ml, concentration(Phytoene) 7e-06 M, Km(FAD) 4.9e-06 M
  Phytoene => Phytofluene + Hydrogen; inhibited by Diphenylamine; cofactor FAD